Acadl (Long-chain specific acyl-CoA dehydrogenase, mitochondrial, P15650), Rattus norvegicus

Lipid metabolism enzyme curated in SwissLipids (SLP:000001586). Curated reactions: 3.

- H+ + oxidized [electron-transfer flavoprotein] + (5E)-tetradecenoyl-CoA => (2E,5E)-tetradecadienoyl-CoA + reduced [electron-transfer flavoprotein] [RHEA:49829]
- H+ + (5Z)-tetradecenoyl-CoA + oxidized [electron-transfer flavoprotein] => reduced [electron-transfer flavoprotein] + (2E,5Z)-tetradecadienoyl-CoA [RHEA:47449]
- tetradecanoyl-CoA + oxidized [electron-transfer flavoprotein] + H+ => (2E)-tetradecenoyl-CoA + reduced [electron-transfer flavoprotein] [RHEA:47317]